Organism: Rickettsia rickettsii (strain Sheila Smith)

Member: UDP-3-O-acylglucosamine N-acyltransferase, gene lpxD (A1G_00045), UniProt A8GQD0, EC 2.3.1.191
  a UDP-3-O-[(3R)-3-hydroxyacyl]-alpha-D-glucosamine + a (3R)-hydroxyacyl-[ACP] = a UDP-2-N,3-O-bis[(3R)-3-hydroxyacyl]-alpha-D-glucosamine + holo-[ACP] + H(+) [RHEA:53836]
  Function: Catalyzes the N-acylation of UDP-3-O-acylglucosamine using 3-hydroxyacyl-ACP as the acyl donor. Is involved in the biosynthesis of lipid A, a phosphorylated glycolipid that anchors the lipopolysaccharide to the outer membrane of the cell.
  Evidence for the pathway: by sequence model

Pathway: LPS lipid A biosynthesis (bacterial outer membrane biogenesis) in Rickettsia rickettsii (strain Sheila Smith).
